tor1 (ZFIN:ZDB-GENE-080917-50)
Organism: Danio rerio
Type: Gene Ontology causal activity model

Other statements:
- tor1 (located in cytosol) [direct assay: PMID 23028827]
- tor1 (located in nuclear envelope) [direct assay: PMID 23028827]